Pathway: N-acetylneuraminate degradation
Organism: Streptococcus suis

Class: Amino-sugar metabolism

Sub-pathway: D-fructose 6-phosphate from N-acetylneuraminate
Step 3 of 5: N-acetylmannosamine-6-phosphate 2-epimerase, gene nanE, UniProt P0CB52, EC 5.1.3.9
  an N-acyl-D-mannosamine 6-phosphate => an N-acyl-D-glucosamine 6-phosphate [RHEA:23932]
  aldehydo-N-acetyl-D-mannosamine 6-phosphate => N-acetyl-D-glucosamine 6-phosphate [RHEA:25257]
  Evidence for the pathway: by sequence model
